Equation: alpha-maltose = beta-maltose
Left side:
- alpha-maltose [α-maltose]: CHEBI:18167; formula C12H22O11, charge 0; SMILES OC[C@H]1O[C@H](O[C@H]2[C@H](O)[C@@H](O)[C@@H](O)O[C@@H]2CO)[C@H](O)[C@@H](O)[C@@H]1O
Right side:
- beta-maltose [β-maltose]: CHEBI:18147; formula C12H22O11, charge 0; SMILES OC[C@H]1O[C@H](O[C@H]2[C@H](O)[C@@H](O)[C@H](O)O[C@@H]2CO)[C@H](O)[C@@H](O)[C@@H]1O
Reaction SMILES (left to right): OC[C@H]1O[C@H](O[C@H]2[C@H](O)[C@@H](O)[C@@H](O)O[C@@H]2CO)[C@H](O)[C@@H](O)[C@@H]1O>>OC[C@H]1O[C@H](O[C@H]2[C@H](O)[C@@H](O)[C@H](O)O[C@@H]2CO)[C@H](O)[C@@H](O)[C@@H]1O
Status: approved, chemically balanced.

Enzymes curated in Swiss-Prot (1 proteins, 1 organisms):
- Levilactobacillus brevis (strain ATCC 367 / BCRC 12310 / CIP 105137 / JCM 1170 / LMG 11437 / NCIMB 947 / NCTC 947) (Lactobacillus brevis): LVIS_1908 (Q03PA4)

Literature: PMID:7796915

Enzyme classification: EC 5.1.3.21, maltose epimerase; EC 5.1.3.3, aldose 1-epimerase
Gene Ontology function: GO:0050558 maltose epimerase activity
Cross-references: MetaCyc 5.1.3.21-RXN; KEGG R07319
Rhea entry RHEA:21228.
